Reaction: O2 + 1,2-Dihydroxy-3-ketopent-1-ene <-> Formate + 2-Oxobutyrate (SABIO-RK)
MetaNetX Reaction: MNXR131634

Oryza sativa: acireductone dioxygenase [iron(II)-requiring] (EC 1.13.11.54), ARD1 (A2Z7C4). Source: The immediate-early ethylene response gene OsARD1 encodes an acireductone dioxygenase involved in recycling of the ethylene precursor S-adenosylmethionine (PMID 16297065).
  O2 + 1,2-Dihydroxy-3-ketopent-1-ene => Formate + 2-Oxobutyrate; cofactor Fe2+; recombinant; pH 7.5, 25 °C; kcat 11.7 to 11.8 s^-1, Km(1,2-Dihydroxy-3-ketopent-1-ene) 2.59e-05 M, Vmax 4.45e-07 to 4.483e-07 mol/s, Km(O2) 0.0011 M